MNXR144148: RXN490-3608.c

Reaction: UDP (MNXM1102128) + H(+) (MNXM1) + (6R)-tetrahydrobiopterin-beta-D-glucoside (MNXM22013) = UDP-alpha-D-glucose (MNXM1364019) + (6R)-5,6,7,8-tetrahydrobiopterin (MNXM725468)
Mass and charge balanced.
Compounds:
- UDP (MNXM1102128; chebi:58223), C9H11N2O12P2, charge -3, SMILES O=C1C=CN([C@@H]2O[C@H](COP(=O)([O-])OP(=O)([O-])[O-])[C@@H](O)[C@H]2O)C(=O)N1
- H(+) (MNXM1; mnx:PROTON), H, charge 1, SMILES [H+]
- (6R)-tetrahydrobiopterin-beta-D-glucoside (MNXM22013; metacycM:CPD490-7), C15H25N5O8, charge 0, SMILES CC(O[C@@H]1O[C@H](CO)[C@@H](O)[C@H](O)[C@H]1O)C(O)[C@H]1CNC2=C(N1)C(=O)NC(N)=N2
- UDP-alpha-D-glucose (MNXM1364019; chebi:58885), C15H22N2O17P2, charge -2, SMILES O=C1C=CN([C@@H]2O[C@H](COP(=O)([O-])OP(=O)([O-])O[C@H]3O[C@H](CO)[C@@H](O)[C@H](O)[C@H]3O)[C@@H](O)[C@H]2O)C(=O)N1
- (6R)-5,6,7,8-tetrahydrobiopterin (MNXM725468; chebi:136570), C9H15N5O3, charge 0, SMILES CC(O)C(O)[C@H]1CNC2=C(N1)C(=O)NC(N)=N2
EC numbers: 2.4.1

The same reaction in each source database:
- MetaCyc RXN490-3608: UDP-alpha-D-glucose + 5,6,7,8-tetrahydrobiopterin => (6R)-tetrahydrobiopterin-beta-D-glucoside + UDP + H+
- ModelSEED rxn26752 (RXN490-3608.c): TETRA-H-BIOPTERIN + UDP-GLUCOSE = UDP + tetrahydrobiopterin-glucoside
- ModelSEED rxn41684: UDP-glucose + TETRA-H-BIOPTERIN = UDP + tetrahydrobiopterin-glucoside
